Organisms with evidence: Streptomyces leeuwenhoekii
Source: MetaCyc
The source copy stores no step order; order and directions below are inferred from shared metabolites.

Reaction steps:
1. 3-amino-5-hydroxybenzoate + ATP + an [acp] domain within a polyketide synthase => 3-amino-5-hydroxybenzoyl-[chaxamycin PKS] + AMP + diphosphate (EC 6.2.1.74)
   enzyme: 3-amino-5-hydroxybenzoate:chaxamycin PKS ligase [Streptomyces leeuwenhoekii], encoded by cxmA (A0A0F7VSN1)
   follows step 6
2. 3-amino-5-hydroxybenzoyl-[chaxamycin PKS] + 2 (S)-methylmalonyl-CoA + malonyl-CoA + NADPH + 4 H+ => a tetraketide-[chaxamycin PKS] + 3 coenzyme A + NADP+ + 3 CO2 (EC 2.3.1.-)
   enzyme: tetraketide-[chaxamycin PKS] synthase [Streptomyces leeuwenhoekii], encoded by cxmA (A0A0F7VSN1)
3. a tetraketide-[chaxamycin PKS] + oxygen + NADPH + H+ => 7-(3-amino-2,5-dihydroxyphenyl)-7-hydroxy-2,6-dimethyl-3,5-dioxoheptanoyl-[chaxamycin PKS] + H2O + NADP+ (EC 1.14.13.M73)
   enzyme: 7-(3-amino-5-hydroxyphenyl)-7-hydroxy-2,6-dimethyl-3,5-dioxoheptanoyl-[chaxamycin PKS] 2-hydroxylase [Streptomyces leeuwenhoekii], encoded by cxm19 (A0A0F7VPM8); cofactors: FAD
4. 7-(3-amino-2,5-dihydroxyphenyl)-7-hydroxy-2,6-dimethyl-3,5-dioxoheptanoyl-[chaxamycin PKS] + an oxidized unknown electron carrier => 7-(5-amino-3,6-dioxocyclohexa-1,4-dien-1-yl)-7-hydroxy-2,6-dimethyl-3,5-dioxoheptanoyl-[chaxamycin PKS] + a reduced unknown electron carrier
   no enzyme is linked to this step in the database
5. 7-(5-amino-3,6-dioxocyclohexa-1,4-dien-1-yl)-7-hydroxy-2,6-dimethyl-3,5-dioxoheptanoyl-[chaxamycin PKS] + 5 (S)-methylmalonyl-CoA + 2 malonyl-CoA + 6 NADPH + 13 H+ => an undecaketide-[chaxamycin-PKS] + 7 coenzyme A + 6 NADP+ + 7 CO2 + 3 H2O (EC 2.3.1.-)
   enzyme: undecaketide-[chaxamycin-PKS] synthase [Streptomyces leeuwenhoekii], encoded by cxmB (A0A0F7VU46) + cxmC (A0A0F7VMF7) + cxmD (A0A0F7VLL9) + cxmE (A0A0F7VPN4)
6. an undecaketide-[chaxamycin-PKS] => prochaxamycin + an [acp] domain within a polyketide synthase (EC 2.3.1.M74)
   enzyme: prochaxamycin amide synthase [Streptomyces leeuwenhoekii], encoded by cxmF (A0A0F7VSM7)
7. prochaxamycin + an oxidized unknown electron carrier => 3-demethylchaxamycin A + a reduced unknown electron carrier
   no enzyme is linked to this step in the database
8. S-adenosyl-L-methionine + 3-demethylchaxamycin A => S-adenosyl-L-homocysteine + chaxamycin A + H+ (EC 2.1.1.-)
   enzyme: 3-demethylchaxamycin A methyltransferase [Streptomyces leeuwenhoekii], encoded by cxm24 (A0A0F7VPM5)
9. chaxamycin A + oxygen + 2 reduced ferredoxin [iron-sulfur] cluster + 2 H+ => chaxamycin C + H2O + 2 oxidized ferredoxin [iron-sulfur] cluster (EC 1.14.15.-)
   no enzyme is linked to this step in the database
10. acetyl-CoA + chaxamycin C => 25-acetylchaxamycin C + coenzyme A (EC 2.3.1.-)
   enzyme: chaxamycin C acetyltransferase [Streptomyces leeuwenhoekii], encoded by cxm20 (A0A0F7VSL9)
11. 25-acetylchaxamycin C + 4 oxygen + 10 reduced ferredoxin [iron-sulfur] cluster + 10 H+ => chaxamycin D + CO2 + 6 H2O + 10 oxidized ferredoxin [iron-sulfur] cluster (EC 1.14.15.-)
   enzyme: chaxamycin D synthase [Streptomyces leeuwenhoekii], encoded by cxm23 (A0A0F7VLK9)
12. prochaxamycin => 3-demethylchaxamycin B + H2O
   no enzyme is linked to this step in the database
   follows step 6
13. S-adenosyl-L-methionine + 3-demethylchaxamycin B => S-adenosyl-L-homocysteine + chaxamycin B + H+ (EC 2.1.1.-)
   enzyme: 3-demethylchaxamycin B methyltransferase [Streptomyces leeuwenhoekii], encoded by cxm24 (A0A0F7VPM5)

Genes (10): cxmA, cxm19, cxmB, cxmC, cxmD, cxmE, cxmF, cxm24, cxm20, cxm23

This is the pathway chaxamycin biosynthesis

Identifier: PWY-8036
Pathway class: Antibiotic Biosynthesis; Polyketide Biosynthesis
Expected taxonomic range: Actinobacteria
